Pathway: S-adenosyl-L-methionine biosynthesis
Organism: Methanosarcina barkeri (strain Fusaro / DSM 804)

Class: Amino-acid biosynthesis

Member: 5'-deoxyadenosine deaminase, gene dadD (Mbar_A3252), UniProt Q466Q9, EC 3.5.4.41, 3.5.4.31, 3.5.4.4, 3.5.4.28
  5'-deoxyadenosine + H2O + H(+) => 5'-deoxyinosine + NH4(+) [RHEA:42892]
  S-adenosyl-L-homocysteine + H2O + H(+) => S-inosyl-L-homocysteine + NH4(+) [RHEA:20716]
  S-methyl-5'-thioadenosine + H2O + H(+) => S-methyl-5'-thioinosine + NH4(+) [RHEA:25025]
  adenosine + H2O + H(+) => inosine + NH4(+) [RHEA:24408]
  Cofactors: Zn(2+)
  Evidence for the pathway: by sequence model

Sub-pathway: S-adenosyl-L-methionine from L-methionine
Step 1 of 1: S-adenosylmethionine synthase, gene mat (Mbar_A1313), UniProt Q46CW6, EC 2.5.1.6
  L-methionine + ATP + H2O = S-adenosyl-L-methionine + phosphate + diphosphate [RHEA:21080]
  Cofactors: Mg(2+)
  Evidence for the pathway: by sequence model
